Pathway figure: d-2HG formation and degradation in yeast
Paper: Saccharomyces cerevisiae Forms d-2-Hydroxyglutarate and Couples Its Degradation to d-Lactate Formation via a Cytosolic Transhydrogenase. Julia Becker-Kettern, et al. J Biol Chem. 2016 Mar 18;291(12):6036-6058. PMC4813551, FIGURE 13
Text mining of the figure suggests these Homo sapiens genes: ACO1, IDH1

Caption: d-2HG formation and degradation in yeast. A metabolic network, including the d-2HG formation and degradation reactions identified in this study, is represented. We showed here that yeast produces the d enantiomer of 2-hydroxyglutarate, and we identified Dld3 as the major d-2HG-degrading enzyme in S. cerevisiae. Unlike in other organisms, d-2HG is degraded via a transhydrogenase reaction in yeast in which Dld3 oxidizes d-2HG to α-ketoglutarate in the first half-reaction and reduces pyruvate to d-lactate in the second half-reaction. d-2HG is produced by the S. cerevisiae phosphoglycerate dehydrogenases Ser3 and Ser33, which catalyze the conversion of α-ketoglutarate to d-2HG in addition to their known activity in the serine biosynthesis pathway. Although we found that Dld2 acts as a d-2HG dehydrogenase in vitro, deletion mutants of this gene displayed only a moderate increase in intracellular d-2HG levels if any, which, together with the subcellular localization information available for Dld2 (mitochondrial) and Dld3, Ser3, and Ser33 (cytosolic), indicates that d-2HG is mainly produced and degraded in the cytosol of yeast cells. The newly identified reactions seem to couple d-2HG degradation to the shuttling of reducing equivalents from cytosolic NADH to the mitochondrial respiratory chain via the d-lactate dehydrogenase Dld1. DLD3 expression is induced together with CIT2, ACO1, IDH1, and IDH2 by the retrograde transcription factors Rtg1 and Rtg3 under conditions of mitochondrial dysfunction to preserve intracellular α-ketoglutarate pools. Idh1 and Idh2, but also cytosolic Idp2, may be additional sources of d-2HG formation.
